Kinetic measurements of one enzymatic reaction
Arthrobacter sp.: 2-methylcitrate synthase (EC 2.3.3.5), gltA (O34002). Source: Cold-active citrate synthase: mutagenesis of active-site residues (PMID 11707611).
  - reverse direction; rate law Michaelis-Menten; recombinant; pH 8, 23 °C; kcat 8 ± 1 s^-1, kcat/Km(Propanoyl-CoA) 0.0052 ± 0.0009 M^-1 s^-1, concentration(Oxaloacetate) 3e-05 M, Km(Propanoyl-CoA) 1.6e-05 ± 2e-06 M
  - reverse direction
  - reverse direction; rate law Michaelis-Menten; recombinant; pH 8, 23 °C; Km(Oxaloacetate) 3e-06 ± 1e-06 M, concentration(Propanoyl-CoA) 0.00016 M, kcat 8 ± 1 s^-1
Saccharomyces cerevisiae: citrate (Si)-synthase (EC 2.3.3.1), CIT3 (P43635). Source: Functional comparison of citrate synthase isoforms from S. cerevisiae (PMID 17570335).
  - reverse direction; recombinant; pH 7.5, 37 °C; kcat 5.4 ± 0.5 s^-1, concentration(Oxaloacetate) 0.005 M, Km(Propanoyl-CoA) 0.00052 ± 9e-05 M, kcat/Km(Propanoyl-CoA) 1e+04 ± 2000 M^-1 s^-1

Reaction: Coenzyme A + 2-Methylcitrate <-> H2O + Oxaloacetate + Propanoyl-CoA (SABIO-RK)